sunvozertinib
Type: synthetic organic, approved drug

Targets:
1. Bruton tyrosine kinase [BTK] (inhibitor, inhibition; pIC50 8.5; human)
2. epidermal growth factor receptor [EGFR] (inhibitor, inhibition; pIC50 7.1; human)